SynGO synapse annotation of Hnrnpll
Organism: Mus musculus
Type: Gene Ontology causal activity model
Rationale: The protein co-purifies with post-synaptic densities in a purification scheme starting from juvenile mouse hippocampus, and is identified by mass spectrometry. - The protein is listed in Sup.Table S12 tab "other fractions". 19/09/2018 Pim - Protein mentioned on row 2634 of Suppl.Table.12. Experimental description: "juvenile mouse hippocampus"

Annotated activities:
1. activity of Hnrnpll [cell fractionation, mass spectrometry: PMID 25211037]
   occurs in: synapse (part of hippocampal formation) [PMID 25211037]

Gene products: Hnrnpll